# D2HGDH
Organism: Homo sapiens

Complexes listed under this subunit:
D2HGDH x2 [PDB; PDB:6lpt, PDB:6lpq, PDB:6lpx, PDB:6lpp, PDB:6lpn, PDB:6lpu]